Summary of age, BMI, and differential correlation results (a) BMI and age independently increase inflammation in adjacent normal tissue (arrow)
Age, estrogen, and immune response in breast adenocarcinoma and adjacent normal tissue. David A. Quigley, et al. Oncoimmunology. 2017;6(11):e1356142. PMC5674948, F5

Summary of age, BMI, and differential correlation results (a) BMI and age independently increase inflammation in adjacent normal tissue (arrow). Older age is associated with larger increases in ESR1 expression in tumors (arrow). Larger increases in estrogen levels from adjacent normal to tumor are inversely associated with tumor macrophage scores (dotted line). (b,c) Differential correlation pathway summary, where solid lines indicate direct correlation and dotted lines indicate inverse correlation in either (b) adjacent normal or (c) ER-positive tumors. Node color indicates relative expression levels compared with adjacent normal (gray), where red indicates increased and blue indicates decreased expression. Individual genes emblematic of the pathway are noted on the figure.

Possible Homo sapiens genes, matched automatically to the figure's text: DCN, KRT15, FGF7, GATA3, FAP
